Pathway figure: Notch signaling pathway: architecture, disease, and therapeutics
Paper: Notch signaling pathway: architecture, disease, and therapeutics. Binghan Zhou, et al. Signal Transduct Target Ther. 2022;7:95. PMC8948217, F2
Text mining of the figure suggests these Mus musculus genes: tm, Ank, Cor

Caption: Overview of the NOTCH signaling pathway and therapeutic targets. In signal-receiving cells, NOTCH receptors are first generated in the ER and then trafficked to the Golgi apparatus. During trafficking, NOTCH receptors are glycosylated at the EGF-like repeat domain (red curves). Then, in the Golgi apparatus, NOTCH receptors are cleaved into heterodimers (S1 cleavage) and transported to the cell membrane. With the help of ubiquitin ligases, some of the NOTCH receptors on the cell membrane are endocytosed into endosomes. Endosomes contain an acidic environment with ADAMs and γ-secretase. The NOTCH receptors in endosomes can be recycled to the cell membrane, cleaved into NICD, or transported into lysosomes for degradation. In signal-sending cells, NOTCH ligands are distributed on the cell membrane and can bind to NOTCH receptors on signal-receiving cells. However, the ligands are inactive before ubiquitylation by Neur or Mib. After ubiquitylation, ligands can be endocytosed, thus producing a pulling force for the binding receptors. Without the pulling force, the S2 site (red marks) of NOTCH receptors is hidden by the NRR domain, and thus, the NOTCH receptors are resistant to cleavage by ADAMs. With the pulling force, the NRR domain is extended, therefore exposing the S2 site for cleavage. ADAMs and the pulling force are both necessary for S2 cleavage. After S2 cleavage, the remaining part of the NOTCH receptor is called NEXT. NEXT can be further cleaved on the cell membrane by γ-secretase or endocytosed into endosomes. In the former mode, NICD is released on the cell membrane. In the latter mode, NEXT can be cleaved into NICD or transported into lysosomes for degradation. In total, there are three approaches to generate NICD, classified as ligand-independent activation, ligand-dependent endocytosis-independent activation, and ligand-dependent endocytic activation. NICD can be translocated into the nucleus or remain in the cytoplasm to crosstalk with other signaling pathways, such as NFκB, mTORC2, AKT, and Wnt. The classical model proposes that, in the absence of NICD, CSL binds with corepressors to inhibit the transcription of target genes. Once NICD enters the nucleus, it can bind with CSL and recruit MAMLs, releasing corepressors, recruiting coactivators, and thus promoting the transcription of NOTCH target genes. There are two main approaches to inhibit NOTCH signaling for therapy. One is designing inhibitors of the key components of the pathways, including the enzymes that participate in S1 cleavage, ADAMs, γ-secretase, and MAML. The other one is producing antibody-drug conjugates against NOTCH receptors and ligands. The protein structures of NOTCH ligands and receptors are shown in the top left corner. NICD, NOTCH intracellular domain; ADAM, a disintegrin and metalloproteinase domain-containing protein; Neur, Neuralized; Mib, Mindbomb; NRR, negative regulatory region; NEXT, NOTCH extracellular truncation; CSL, CBF-1/suppressor of hairless/Lag1; MAMLs, Mastermind-like proteins; TM, transmembrane domain; RAM, RBPJ association module; ANK, ankyrin repeats; PEST, proline/glutamic acid/serine/threonine-rich motifs; NLS, nuclear localization sequence; CoR, corepressor; CoA, coactivator; ub, ubiquitin
